L-histidine biosynthesis in Renibacterium salmoninarum (strain ATCC 33209 / DSM 20767 / JCM 11484 / NBRC 15589 / NCIMB 2235)

Class: Amino-acid biosynthesis

Sub-pathway: L-histidine from 5-phospho-alpha-D-ribose 1-diphosphate
Step 3 of 9: Phosphoribosyl-AMP cyclohydrolase, gene hisI (RSal33209_2338), UniProt A9WR59, EC 3.5.4.19
  1-(5-phospho-beta-D-ribosyl)-5'-AMP + H2O = 1-(5-phospho-beta-D-ribosyl)-5-[(5-phospho-beta-D-ribosylamino)methylideneamino]imidazole-4-carboxamide [RHEA:20049]
  Cofactors: Mg(2+), Zn(2+)
  Location: Cytoplasm
  Evidence for the pathway: by sequence model
Step 4 of 9: 1-(5-phosphoribosyl)-5-[(5-phosphoribosylamino)methylideneamino] imidazole-4-carboxamide isomerase, gene hisA (RSal33209_0739), UniProt A9WQA3, EC 5.3.1.16
  1-(5-phospho-beta-D-ribosyl)-5-[(5-phospho-beta-D-ribosylamino)methylideneamino]imidazole-4-carboxamide = 5-[(5-phospho-1-deoxy-D-ribulos-1-ylimino)methylamino]-1-(5-phospho-beta-D-ribosyl)imidazole-4-carboxamide [RHEA:15469]
  Location: Cytoplasm
  Evidence for the pathway: by sequence model
Step 5 of 9: Imidazole glycerol phosphate synthase subunit HisF, gene hisF (RSal33209_2341), UniProt A9WR62, EC 4.3.2.10
  5-[(5-phospho-1-deoxy-D-ribulos-1-ylimino)methylamino]-1-(5-phospho-beta-D-ribosyl)imidazole-4-carboxamide + L-glutamine = D-erythro-1-(imidazol-4-yl)glycerol 3-phosphate + 5-amino-1-(5-phospho-beta-D-ribosyl)imidazole-4-carboxamide + L-glutamate + H(+) [RHEA:24793]
  Location: Cytoplasm
  Evidence for the pathway: by sequence model
Step 5 of 9: Imidazole glycerol phosphate synthase subunit HisH, gene hisH (RSal33209_0737), UniProt A9WQ58, EC 4.3.2.10, 3.5.1.2
  5-[(5-phospho-1-deoxy-D-ribulos-1-ylimino)methylamino]-1-(5-phospho-beta-D-ribosyl)imidazole-4-carboxamide + L-glutamine = D-erythro-1-(imidazol-4-yl)glycerol 3-phosphate + 5-amino-1-(5-phospho-beta-D-ribosyl)imidazole-4-carboxamide + L-glutamate + H(+) [RHEA:24793]
  L-glutamine + H2O = L-glutamate + NH4(+) [RHEA:15889]
  Location: Cytoplasm
  Function: IGPS catalyzes the conversion of PRFAR and glutamine to IGP, AICAR and glutamate. The HisH subunit catalyzes the hydrolysis of glutamine to glutamate and ammonia as part of the synthesis of IGP and AICAR. The resulting ammonia molecule is channeled to the active site of HisF.
  Evidence for the pathway: by sequence model
Step 6 of 9: Imidazoleglycerol-phosphate dehydratase, gene hisB (RSal33209_0736), UniProt A9WQ57, EC 4.2.1.19
  D-erythro-1-(imidazol-4-yl)glycerol 3-phosphate = 3-(imidazol-4-yl)-2-oxopropyl phosphate + H2O [RHEA:11040]
  Location: Cytoplasm
  Evidence for the pathway: by sequence model
